Organism: Streptococcus pyogenes serotype M49 (strain NZ131)

Sub-pathway: D-ribose 5-phosphate from D-ribulose 5-phosphate (non-oxidative stage)
Step 1 of 1: Ribose-5-phosphate isomerase A, gene rpiA (Spy49_0704), UniProt B5XL07, EC 5.3.1.6
  aldehydo-D-ribose 5-phosphate = D-ribulose 5-phosphate [RHEA:14657]
  Function: Catalyzes the reversible conversion of ribose-5-phosphate to ribulose 5-phosphate.
  Evidence for the pathway: by sequence model

Sub-pathway: D-glyceraldehyde 3-phosphate and beta-D-fructose 6-phosphate from D-ribose 5-phosphate and D-xylulose 5-phosphate (non-oxidative stage)
Step 2 of 3: Transaldolase, gene tal (Spy49_1301c), UniProt B5XMM1, EC 2.2.1.2
  D-sedoheptulose 7-phosphate + D-glyceraldehyde 3-phosphate = D-erythrose 4-phosphate + beta-D-fructose 6-phosphate [RHEA:17053]
  Location: Cytoplasm
  Function: Transaldolase involved in the non-oxidative phase in the pentose phosphate pathway. Catalyzes the reversible conversion of sedoheptulose-7-phosphate and D-glyceraldehyde 3-phosphate into erythrose-4-phosphate and beta-D-fructose 6-phosphate. Transaldolase is important for the balance of metabolites in the pentose-phosphate pathway.
  Evidence for the pathway: by sequence model

Pathway: pentose phosphate pathway (carbohydrate degradation) in Streptococcus pyogenes serotype M49 (strain NZ131).
